A compound

Properties:
- Formula: C15H24N2O16P2
- Exact mass: 550.0601
- Mol weight: 550.3024

This compound is UDP-2-deoxyglucose.
KEGG compound C01009

Cross-references:
- PubChem: 4254
- ChEBI: 27988
- NIKKAJI: J2.731.074E
